MIR29B1 (microRNA 29b-1)
Signalling relations curated in SPIKE. Organism: Homo sapiens.

- Member of: miR-29 (family)
- Upstream: NFkB inhibits (-) MIR29B1 by transcription regulation [Mott 2010, PMID 20564213]
- Downstream: MIR29B1 inhibits (-) BACE1 [Hebert 2008, PMID 18434550]
- Downstream: MIR29B1 inhibits (-) CDK6 by mrna stability [Wan 2011, PMID 21741842] [Zhao 2010, PMID 20086245]
- Downstream: MIR29B1 inhibits (-) CDC42 by mrna stability [Wan 2011, PMID 21741842] [Park 2009, PMID 19079265]